Curated chemical-gene interactions, Comparative Toxicogenomics Database
Organism: Laeonereis acuta

The compound results in decreased activity of protein:
- CAT (PMID 17084896)

Compound: Arsenic Trioxide (MeSH D000077237)
